Automatic matches of the figure's words to Homo sapiens gene names (unchecked): SPI1, FCP1, SOS1

Caption: Key regulators and molecular pathways controlling male inflorescence development in maize. (I) Models for the roles of the CLV-WUS feedback pathway, KNOX-type proteins and FEA4 activities controlling inflorescence meristem activity and maintenance in maize. (II) Models of auxin biosynthesis, and signaling pathway in maize AM initiation and development. (III) Models of RAMOSA pathway and miRNA mediated gene regulation for inflorescence meristem fate and tassel morphogenesis. BM, branch meristem; CK, cytokinin; GA, gibberellin; SM, spikelet meristem; SPM, spikelet-pair meristem; TBA, tassel branch angle.
Paper: Genetic Structure and Molecular Mechanisms Underlying the Formation of Tassel, Anther, and Pollen in the Male Inflorescence of Maize (Zea mays L.). Yanbo Wang, et al. Cells. 2022 Jun;11(11):1753. PMC9179574, F3
Pathway figure: Genetic Structure and Molecular Mechanisms Underlying the Formation of Tassel, Anther, and Pollen in the Male Inflorescence of Maize (Zea mays L.)
